A compound

[Properties]
Formula: C51H79NO13
Exact mass: 913.5551
Mol weight: 914.17
Sequence: 0 Ska  1 Mtk  2 Man  3 Mtd  4 Mtk  5 Man  6 Mte  7 Mtd  8 Mad 9 Mad  10 Mtk  11 Mak  12 Mae  13 Mtn  14 Man  15 Pip
Type: PK
Organism: Streptomyces hygroscopicus
Gene: 0-4 rapA [UP:Q54297]; 5-10 rapB [UP:Q54296]; 11-14 rapC [UP:Q54299]; 15 rapP [UP:Q54298]

[Pathways]
Type I polyketide structures (map01052)
Longevity regulating pathway (map04211)
Longevity regulating pathway - worm (map04212)
Cellular senescence (map04218)

[Classification]
Lipids > PK  Polyketides > PK04 Macrolides and lactone polyketides
Lipids > PK  Polyketides > PK06 Polyenes

The compound described above: Sirolimus
KEGG compound C07909
Also called: Rapamycin

[Comment]
Same as: D00753

[Cross-references]
CAS: 53123-88-9
PubChem: 10111
ChEBI: 9168
LIPIDMAPS: LMPK06000003
KNApSAcK: C00018055
PDB-CCD: RAP[PDBj]
NIKKAJI: J137.896A
